Organism: Homo sapiens

Steps (the source gives no order):

Step 1: SUMOylation of NPM1 with SUMO2,3
NPM1 (Nucleophosmin, B23) is SUMOylated at lysine-263 with SUMO2,3 (Liu et al. 2007, Blomster et al. 2009, Hendriks et al. 2014). SUMOylation enhances binding of NPM1 to Rb and enhances nuclear residency of NPM1.
2 UBE2I:SUMO2,UBE2I:SUMO3 + NPM1 → 2 UBE2I + polySUMO2,3-K263-NPM1
Compartment: nucleoplasm
Enzyme or catalyst: UBE2I:SUMO2,UBE2I:SUMO3, SUMO transferase activity (active unit: UBE2I)
Where:
  UBE2I:SUMO2,UBE2I:SUMO3 = any of SUMO2:UBE2I, SUMO3:UBE2I
  SUMO2:UBE2I = complex of UBE2I-G93-SUMO2, SUMO2-C93-UBE2I
  UBE2I-G93-SUMO2: with S-(glycyl)-L-cysteine (Cys-Gly) at 93
  SUMO2-C93-UBE2I: with S-(glycyl)-L-cysteine (Cys-Gly) at 93
  SUMO3:UBE2I = complex of SUMO3-C93-UBE2I, UBE2I-G92-SUMO3
  SUMO3-C93-UBE2I: with S-(glycyl)-L-cysteine (Cys-Gly) at 93
  UBE2I-G92-SUMO3: with S-(glycyl)-L-cysteine (Cys-Gly) at 92
  polySUMO2,3-K263-NPM1: with sumoylated lysine at 263
References, PMID: 19240082, 25218447, 17535915
Follows, from another pathway: Transfer of SUMO2 from E1 to UBE2I (UBC9); Transfer of SUMO3 from E1 to UBE2I (UBC9)

Step 2: SUMOylation of DAXX with SUMO1
DAXX is SUMOylated at lysine-630 and lysine-631 with SUMO1 (Jang et al. 2002, Lalioti et al. 2002, Lin et al. 2006). SUMOylation of DAXX does not prevent it from localizing to PML oncogenic domains.
DAXX + 2 SUMO1:C93-UBE2I → monoSUMO1-K630,K631-DAXX + 2 UBE2I
Compartment: nucleoplasm
Enzyme or catalyst: SUMO1:C93-UBE2I, SUMO transferase activity (active unit: UBE2I)
Where:
  SUMO1:C93-UBE2I = complex of SUMO1-C93-UBE2I, UBE2I-G97-SUMO1
  SUMO1-C93-UBE2I: with S-(glycyl)-L-cysteine (Cys-Gly) at 93
  UBE2I-G97-SUMO1: with S-(glycyl)-L-cysteine (Cys-Gly) at 97
  monoSUMO1-K630,K631-DAXX: with sumoylated lysine at 630, sumoylated lysine at 631
References, PMID: 17081986, 12150977, 11842083
Follows, from another pathway: Transfer of SUMO1 from E1 to UBE2I (UBC9)

Step 3: SUMOylation of NPM1 with SUMO1
NPM1 (Nucleophosmin, B23) is SUMOylated at lysine-263 with SUMO1 (Liu et al. 2007). SUMOylation enhances binding of NPM1 to Rb and enhances nuclear residency of NPM1.
NPM1 + SUMO1:C93-UBE2I → UBE2I + monoSUMO1-K263-NPM1
Compartment: nucleoplasm
Enzyme or catalyst: SUMO1:C93-UBE2I, SUMO transferase activity (active unit: UBE2I)
Where:
  monoSUMO1-K263-NPM1: with sumoylated lysine at 263
References, PMID: 17535915
Follows, from another pathway: Transfer of SUMO1 from E1 to UBE2I (UBC9)

Step 4: PIAS1 SUMOylates DDX5 with SUMO2
PIAS1 SUMOylates DDX5 at lysine-53 with SUMO2 (Jacobs et al. 2007, Hendriks et al. 2014, Impens et al. 2014). SUMOylation reduces the coactivation activity of DDX5 with p53 but enhances coactivation of the estrogen receptor. SUMOylation also increases stability of DDX5 and promotes interaction of DDX5 with HDAC1. DDX5 is a coactivator of p53 (TP53).
2 SUMO2:UBE2I + DDX5 → 2 UBE2I + polySUMO2-K53-DDX5
Compartment: nucleoplasm
Enzyme or catalyst: PIAS1, SUMO transferase activity
Where:
  polySUMO2-K53-DDX5: with sumoylated lysine at 53
References, PMID: 17369852, 25218447, 25114211
Follows, from another pathway: Transfer of SUMO2 from E1 to UBE2I (UBC9)

Step 5: SUMOylation of DDX5 with SUMO1
DDX5 is SUMOylated at lysine-53 with SUMO1 (Mooney et al. 2010, Matafora et al. 2009, Impens et al. 2014). SUMOylation enhances coactivation activity of DDX5, stability of DDX5, and interaction of DDX5 with HDAC1.
DDX5 + SUMO1:C93-UBE2I → monoSUMO1-K53-DDX5 + UBE2I
Compartment: nucleoplasm
Enzyme or catalyst: SUMO1:C93-UBE2I, SUMO transferase activity (active unit: UBE2I)
Where:
  monoSUMO1-K53-DDX5: with sumoylated lysine at 53
References, PMID: 25114211, 19995069, 19596686
Follows, from another pathway: Transfer of SUMO1 from E1 to UBE2I (UBC9)

Step 6: SUMOylation of ING2 with SUMO1
ING2 is SUMOylated at lysine-195 with SUMO1 (Ythier et al. 2010). SUMOylation enhances the interaction of ING2 with SIN3A
ING2 + SUMO1:C93-UBE2I → UBE2I + monoSUMO1-K195-ING2
Compartment: nucleoplasm
Enzyme or catalyst: SUMO1:C93-UBE2I, SUMO transferase activity (active unit: UBE2I)
Where:
  monoSUMO1-K195-ING2: with sumoylated lysine at 195
References, PMID: 20676127
Follows, from another pathway: Transfer of SUMO1 from E1 to UBE2I (UBC9)

Step 7: PRC1 SUMOylates CTBP1 with SUMO2,3
CBX4 (Pc2) via its SUMO-interacting motifs recruits both CTBP1 and SUMO2,3:UBE2I (SUMO1:UBC9) to polycomb bodies where CTBP1 is SUMOylated with SUMO2,3 at lysine-428, as inferred from SUMOylation with SUMO1 (Merrill et al. 2010, Yang and Sharrocks 2010).
2 UBE2I:SUMO2,UBE2I:SUMO3 + CTBP1 → polySUMO2,3-K428-CTBP1 + 2 UBE2I
Compartment: nucleoplasm
Enzyme or catalyst: PRC1 complex, SUMO transferase activity (active unit: CBX4)
Where:
  polySUMO2,3-K428-CTBP1: with sumoylated lysine at 428
  PRC1 complex = complex of RING1,RNF2, PHC1,PHC2,PHC3, BMI1,PCGF2, SCMH1-2, CBX2,CBX4,CBX8
  RING1,RNF2 = any of RING1, RNF2
  PHC1,PHC2,PHC3 = any of PHC1, PHC2, PHC3
  BMI1,PCGF2 = any of BMI1, PCGF2
  CBX2,CBX4,CBX8 = any of CBX2, CBX4, CBX8
References, PMID: 20098713, 20176810
Follows, from another pathway: Transfer of SUMO2 from E1 to UBE2I (UBC9); Transfer of SUMO3 from E1 to UBE2I (UBC9)

Step 8: SUMOylation of PPARGC1A with SUMO1
As infered from mouse homologs, PPARGC1A (PGC-1alpha) is SUMOylated at lysine-184 with SUMO1. SUMOylation reduces transcription activation by PPARGC1A.
SUMO1:C93-UBE2I + PPARGC1A → UBE2I + monoSUMO1-K184-PPARGC1A
Compartment: nucleoplasm
Enzyme or catalyst: SUMO1:C93-UBE2I, SUMO transferase activity (active unit: UBE2I)
Where:
  monoSUMO1-K184-PPARGC1A: with sumoylated lysine at 184
Follows, from another pathway: Transfer of SUMO1 from E1 to UBE2I (UBC9)

Step 9: SUMOylation of SRC1 with SUMO1
NCOA1 (SRC1) is SUMOylated at lysine-732 and lysine-774 with SUMO1 (Chauchereau et al. 2003). SUMOylation enhances interaction between NCOA1 and the progesterone receptor and causes NCOA1 to be retained in the nucleus.
NCOA1 + 2 SUMO1:C93-UBE2I → 2 UBE2I + monoSUMO1-K732,K774-NCOA1
Compartment: nucleoplasm
Enzyme or catalyst: SUMO1:C93-UBE2I, SUMO transferase activity (active unit: UBE2I)
Where:
  monoSUMO1-K732,K774-NCOA1: with sumoylated lysine at 732, sumoylated lysine at 774
References, PMID: 12529333
Follows, from another pathway: Transfer of SUMO1 from E1 to UBE2I (UBC9)

Step 10: TOPORS SUMOylates SIN3A with SUMO1
TOPORS SUMOylates SIN3A at an unknown lysine residue with SUMO1 (Pungaliya et al. 2007).
SIN3A + SUMO1:C93-UBE2I → UBE2I + monoSUMO1-SIN3A
Compartment: nucleoplasm
Enzyme or catalyst: TOPORS, SUMO transferase activity
Where:
  monoSUMO1-SIN3A: with sumoylated lysine
References, PMID: 17803295
Follows, from another pathway: Transfer of SUMO1 from E1 to UBE2I (UBC9)

Step 11: Pc2 SUMOylates FLASH
The CBX3 component of PRC1 SUMOylates CASP8AP2 (FLASH) at lysine-1813 with SUMO1 (Alm-Kristiansen et al. 2009). SUMOylation enhances the transcriptional coactivation activity of CASP8AP2. SUMOylation also appears to trigger proteasomal degradation of CASP8AP2 (Vennemann and Hofmann 2013).
CASP8AP2 + SUMO1:C93-UBE2I → monoSUMO1-K1813-CASP8AP2 + UBE2I
Compartment: nucleoplasm
Enzyme or catalyst: PRC1 complex, SUMO transferase activity (active unit: CBX4)
Where:
  monoSUMO1-K1813-CASP8AP2: with sumoylated lysine at 1813
References, PMID: 19615980, 23673342
Follows, from another pathway: Transfer of SUMO1 from E1 to UBE2I (UBC9)

Step 12: PIAS1 SUMOylates SAFB with SUMO2,3
PIAS1 SUMOylates SAFB at lysine 231 and lysine 294 with SUMO2,3 (Garee et al. 2011). SUMOylation of SAFB is required for co-repressor activity.
4 UBE2I:SUMO2,UBE2I:SUMO3 + SAFB → 4 UBE2I + polySUMO2,3-K231,K294-SAFB
Compartment: nucleoplasm
Enzyme or catalyst: PIAS1, SUMO transferase activity
Where:
  polySUMO2,3-K231,K294-SAFB: with sumoylated lysine at 231, sumoylated lysine at 294
References, PMID: 21527249
Follows, from another pathway: Transfer of SUMO2 from E1 to UBE2I (UBC9); Transfer of SUMO3 from E1 to UBE2I (UBC9)

Step 13: SUMOylation of NCOA2 with SUMO1
As inferred from mouse homologs, NCOA2 is SUMOylated at lysine-239, lysine-731, and lysine-788 with SUMO1. SUMOylation of NCOA2 increases coactivation of transcription by the androgen receptor.
NCOA2 + 3 SUMO1:C93-UBE2I → 3 UBE2I + monoSUMO1-K239,K731,K788-NCOA2
Compartment: nucleoplasm
Enzyme or catalyst: SUMO1:C93-UBE2I, SUMO transferase activity (active unit: UBE2I)
Where:
  monoSUMO1-K239,K731,K788-NCOA2: with sumoylated lysine at 239, sumoylated lysine at 731, sumoylated lysine at 788
Follows, from another pathway: Transfer of SUMO1 from E1 to UBE2I (UBC9)

Step 14: CBX4, UHRF2 SUMOylate ZNF131 with SUMO1
CBX4 (Pc2) and UHRF2 are able to SUMOylate ZNF131 on lysine-601 (lysine-567 in the isoform in Oh and Chung 2012, Oh and Chung 2013) . SUMOylation of ZNF131 increases the inhibition of ERalpha signaling by ZNF131 through suppression of ERalpha homodimerization.
ZNF131 (ZBTB35) + SUMO1:C93-UBE2I → UBE2I + monoSUMO1-K601-ZNF131 (ZBTB35)
Compartment: nucleoplasm
Enzyme or catalyst: CBX4, UHRF2, SUMO transferase activity
Where:
  monoSUMO1-K601-ZNF131 (ZBTB35): with sumoylated lysine at 601
  CBX4, UHRF2 = any of UHRF2, CBX4
References, PMID: 22467880, 23404503
Follows, from another pathway: Transfer of SUMO1 from E1 to UBE2I (UBC9)

Step 15: PRC1 SUMOylates CTBP1 with SUMO1
CBX4 (Pc2) via its SUMO-interacting motifs recruits both CTBP1 and SUMO1:UBE2I (SUMO1:UBC9) to polycomb bodies where CTBP1 is SUMOylated with SUMO1 at lysine-428 (Kagey et al. 2003, Merrill et al. 2010, Yang and Sharrocks 2010).
SUMO1:C93-UBE2I + CTBP1 → UBE2I + monoSUMO1-K428-CTBP1
Compartment: nucleoplasm
Enzyme or catalyst: PRC1 complex, SUMO transferase activity (active unit: CBX4)
Where:
  monoSUMO1-K428-CTBP1: with sumoylated lysine at 428
References, PMID: 20098713, 12679040, 20176810
Follows, from another pathway: Transfer of SUMO1 from E1 to UBE2I (UBC9)

Step 16: PIAS2-1 SUMOylates PARK7 with SUMO1
PIAS2-1 (PIASxalpha) SUMOylates PARK7 (DJ-1) at lysine-130 with SUMO1 (Takahashi et al. 2001, Shinbo et al. 2006). SUMOylation causes PARK7 to be retained in the nucleus where it represses transcription activation by P53 (TP53). A non-SUMOylatable mutant of PARK7 is located in the cytoplasm and fails to repress TP53 (p53) transcriptional activity (Fan et al. 2008).
PARK7 + SUMO1:C93-UBE2I → UBE2I + monoSUMO1-K130-PARK7
Compartment: nucleoplasm
Enzyme or catalyst: PIAS2-1, SUMO transferase activity
Where:
  monoSUMO1-K130-PARK7: with sumoylated lysine at 130
References, PMID: 11477070, 18339323, 15976810
Follows, from another pathway: Transfer of SUMO1 from E1 to UBE2I (UBC9)

Step 17: PIAS1,PIAS4 SUMOylate FLASH
PIAS1, PIAS4 SUMOylate CASP8AP2 (FLASH) at lysine-1813 with SUMO1 (Alm-Kristiansen et al. 2009, Alm-Kristiansen et al. 2011). SUMOylation enhances the transcriptional coactivation activity of CASP8AP2. As inferred from mouse homologs, SUMOylation also appears to trigger proteasomal degradation of CASP8AP2 (Vennemann and Hofmann 2013).
CASP8AP2 + SUMO1:C93-UBE2I → monoSUMO1-K1813-CASP8AP2 + UBE2I
Compartment: nucleoplasm
Enzyme or catalyst: PIAS1,4, SUMO transferase activity
Where:
  PIAS1,4 = any of PIAS1, PIAS4
References, PMID: 19615980, 23673342, 21338522
Follows, from another pathway: Transfer of SUMO1 from E1 to UBE2I (UBC9)

Step 18: SUMOylation of SMRT with SUMO1
As inferred from mouse homologs, NCOR2 (SMRT) is sumoylated at lysine-668 with SUMO1. SUMOylation reduces repression of transcription by NCOR2.
NCOR2 + SUMO1:C93-UBE2I → UBE2I + monoSUMO1-K672-NCOR2
Compartment: nucleoplasm
Enzyme or catalyst: SUMO1:C93-UBE2I, SUMO transferase activity (active unit: UBE2I)
Where:
  monoSUMO1-K672-NCOR2: with sumoylated lysine at 672
Follows, from another pathway: Transfer of SUMO1 from E1 to UBE2I (UBC9)

Step 19: PIAS1,3 SUMOylate MBD1 with SUMO1
PIAS1,3 SUMOylates MBD1 at lysine-499 and lysine-538 of the reference sequence (lysine-450 and lysine-489 of isoform 5) with SUMO1 (Uchimura et al. 2006, Hendriks et al. 2014, Hendriks et al. 2017, Breuker and Pichler 2019). SUMOylation of MBD1 enhances its interaction with MCAF1 (Uchimura et al. 2006).
MBD1 + 2 SUMO1:C93-UBE2I → 2 UBE2I + monoSUMO1-K499,K538-MBD1
Compartment: nucleoplasm
Enzyme or catalyst: PIAS1,3, SUMO transferase activity
Where:
  monoSUMO1-K499,K538-MBD1: with sumoylated lysine at 499, sumoylated lysine at 538
  PIAS1,3 = any of PIAS1, PIAS3
References, PMID: 16757475, 31256382, 28112733, 25218447
Follows, from another pathway: Transfer of SUMO1 from E1 to UBE2I (UBC9)

Step 20: TRIM28 SUMOylates TRIM28:ZNF350 with SUMO1
The PHD domain of TRIM28 (KAP1) acts as a SUMO E3 ligase to SUMOylate the bromodomain of TRIM28 with SUMO1 (Ivanov et al. 2007, Lee et al. 2007, Li et al. 2007, Mascle et al. 2007, Zeng et al. 2008, Impens et al. 2014). SUMOylation enhances repression of p21 transcription by the TRIM28:ZNF350 (KAP1:ZBRK1) complex. SUMOylated TRIM28 recruits SETDB1 and CHD3 (of the NuRD complex).
6 SUMO1:C93-UBE2I + KAP1:ZNF350 → SUMO1:KAP1:ZBRK1 + 6 UBE2I
Compartment: nucleoplasm
Enzyme or catalyst: TRIM28, SUMO transferase activity
Where:
  KAP1:ZNF350 = complex of ZNF350, TRIM28
  SUMO1:KAP1:ZBRK1 = complex of SUMO1-K554,575,676,750,779,804-TRIM28, ZNF350
  SUMO1-K554,575,676,750,779,804-TRIM28: with sumoylated lysine at 554, sumoylated lysine at 779, sumoylated lysine at 804, sumoylated lysine at 575, sumoylated lysine at 676, sumoylated lysine at 750
References, PMID: 18488044, 17079232, 18082607, 25114211, 17298944, 17942393
Follows, from another pathway: Transfer of SUMO1 from E1 to UBE2I (UBC9)

Step 21: SUMOylation of EP300 with SUMO1
EP300 (p300) is SUMOylated at lysine-1020 and lysine-1024 with SUMO1 (Girdwood et al. 2003). SUMOylation of EP300 alleviates transcriptional repression caused by the CRD1 domain.
2 SUMO1:C93-UBE2I + EP300 → 2 UBE2I + monoSUMO1-K1020,1024-EP300
Compartment: nucleoplasm
Enzyme or catalyst: SUMO1:C93-UBE2I, SUMO transferase activity (active unit: UBE2I)
Where:
  monoSUMO1-K1020,1024-EP300: with sumoylated lysine at 1020, sumoylated lysine at 1024
References, PMID: 12718889
Follows, from another pathway: Transfer of SUMO1 from E1 to UBE2I (UBC9)

Step 22: SUMOylation of HIPK2 with SUMO1
HIPK2 is SUMOylated at lysine-32 with SUMO1. (Lysine-25 is cited by Hofmann et al. 2005 and Gresko et al. 2005, however the sequence motif listed in Hoffmann et al. 2005 corresponds to lysine-32 of the UniProt reference protein. An alternative isoform having lysine-25 is listed as accession AAG35710 in GenBank.) SUMOylation of HIPK2 disrupts interaction of HIPK2 with GROUCHO corepressor, inhibits JNK activation, and inhibits p53-independent antiproliferative function.
HIPK2 + SUMO1:C93-UBE2I → UBE2I + monoSUMO1-K32-HIPK2
Compartment: nucleoplasm
Enzyme or catalyst: SUMO1:C93-UBE2I, SUMO transferase activity (active unit: UBE2I)
Where:
  monoSUMO1-K32-HIPK2: with sumoylated lysine at 32
References, PMID: 15958389, 15766567
Follows, from another pathway: Transfer of SUMO1 from E1 to UBE2I (UBC9)

Step 23: SUMOylation of CREBBP with SUMO1
As inferred from mouse homologs, CREBBP (CBP) is SUMOylated at lysine-998, lysine-1033, and lysine-1056 with SUMO1. SUMOylation recruits DAXX and HDAC2 to repress transcription.
3 SUMO1:C93-UBE2I + CREBBP → 3 UBE2I + monoSUMO1-K998,K1033,K1056-CREBBP
Compartment: nucleoplasm
Enzyme or catalyst: SUMO1:C93-UBE2I, SUMO transferase activity (active unit: UBE2I)
Where:
  monoSUMO1-K998,K1033,K1056-CREBBP: with sumoylated lysine at 998, sumoylated lysine at 1033, sumoylated lysine at 1056
Follows, from another pathway: Transfer of SUMO1 from E1 to UBE2I (UBC9)

Step 24: SUMOylation of DDX17 with SUMO1
DDX17 is SUMOylated at lysine-50 with SUMO1 or SUMO2 (Mooney et al. 2010, Fuller-Pace and Nicol 2012, Impens et al. 2014). SUMOylation reduces the transactivation activity of DDX17 with the estrogen receptor and with p53. SUMOylation also promotes association of DDX17 with HDAC1.
DDX17 + SUMO1:C93-UBE2I → UBE2I + monoSUMO1-K50-DDX17
Compartment: nucleoplasm
Enzyme or catalyst: SUMO1:C93-UBE2I, SUMO transferase activity (active unit: UBE2I)
Where:
  monoSUMO1-K50-DDX17: with sumoylated lysine at 129
References, PMID: 22713328, 25114211, 19995069
Follows, from another pathway: Transfer of SUMO1 from E1 to UBE2I (UBC9)

Step 25: PIAS1,3 SUMOylate NRIP1 with SUMO1
PIAS1,3 SUMOylate NRIP1 (RIP140) at lysine 756 and lysine-1154 with SUMO1 (Rytinki et al. 2008). SUMOylation enhances transcription repression by NRIP1.
2 SUMO1:C93-UBE2I + NRIP1 → 2 UBE2I + monoSUMO1-K756,K1154-NRIP1
Compartment: nucleoplasm
Enzyme or catalyst: PIAS1,3, SUMO transferase activity
Where:
  monoSUMO1-K756,K1154-NRIP1: with sumoylated lysine at 756, sumoylated lysine at 1154
References, PMID: 18211901
Follows, from another pathway: Transfer of SUMO1 from E1 to UBE2I (UBC9)

Step 26: PIAS1 SUMOylates SAFB with SUMO1
PIAS1 SUMOylates SAFB at lysine-231 and lysine-294 with SUMO1 (Garee et al. 2011). SUMOylation of SAFB is required for co-repressor activity of SAFB at promoters regulated by the estrogen receptor (ER). In contrast, SUMOylated SAFB increases transcription of genes encoding ribosomal proteins (Liu 2015).
SAFB + 2 SUMO1:C93-UBE2I → 2 UBE2I + monoSUMO1-K231,K294-SAFB
Compartment: nucleoplasm
Enzyme or catalyst: PIAS1, SUMO transferase activity
Where:
  monoSUMO1-K231,K294-SAFB: with sumoylated lysine at 231, sumoylated lysine at 294
References, PMID: 25800734, 21527249
Follows, from another pathway: Transfer of SUMO1 from E1 to UBE2I (UBC9)

Step 27: SUMOylation of MKL1 with SUMO1
MKL1 is SUMOylated with SUMO1 at lysine-499, lysine-576, and lysine-624 (Nakagawa and Kuzumaki 2005) SUMOylation represses transcriptional activity of MKL1. MKL1 is a coactivator of SRF.
MKL1 (MRTFA) + 3 SUMO1:C93-UBE2I → 3 UBE2I + monoSUMO1-K499,K576,K624-MKL1 (MRTFA)
Compartment: nucleoplasm
Enzyme or catalyst: SUMO1:C93-UBE2I, SUMO transferase activity (active unit: UBE2I)
Where:
  monoSUMO1-K499,K576,K624-MKL1 (MRTFA): with sumoylated lysine at 499, sumoylated lysine at 576, sumoylated lysine at 624
References, PMID: 16098147
Follows, from another pathway: Transfer of SUMO1 from E1 to UBE2I (UBC9)

Participating genes (44): BMI1, CASP8AP2, CBX2, CBX4, CBX8, CREBBP, CTBP1, DAXX, DDX17, DDX5, EP300, HIPK2, ING2, MBD1, MRTFA, NCOA1, NCOA2, NCOR2, NPM1, NRIP1, PARK7, PCGF2, PHC1, PHC2, PHC3, PIAS1, PIAS2, PIAS3, PIAS4, PPARGC1A, RING1, RNF2, SAFB, SCMH1, SIN3A, SUMO1, SUMO2, SUMO3, TOPORS, TRIM28, UBE2I, UHRF2, ZBTB35, ZNF350

These steps make up the pathway: SUMOylation of transcription cofactors
Reactome R-HSA-3899300

Parent pathway: SUMO E3 ligases SUMOylate target proteins

SUMO1,2, and 3 are predominantly located in the nucleus and targets of SUMOylation are predominantly nuclear. Transcription cofactors are nuclear proteins that generally do not bind DNA themselves but interact with DNA-bound factors and influence transcription. SUMOylation of transcription cofactors usually inhibits the activity of the cofactor (reviewed in Girdwood et al. 2004, Gill 2005, Lyst and Stancheva 2007, Garcia-Dominguez and Reyes 2009). In the cases of coactivators such as PPARGC1A (PGC-1alpha) this results in decreased transcription; in the cases of corepressors such as MBD1 this results in increased transcription.
References, PMID: 15209380, 16095902, 18031228, 19616654